Trappc4 (MGI:MGI:1926211)
GO-CAM causal activity model. Organism: Mus musculus.

Annotated activities:
- Trappc4 has protein binding; input Trappc1 [PMID 17027922]
Other statements:
- Trappc4 (part of TRAPP complex) [PMID 17027922]